Valganciclovir Drug Metabolism Action Pathway (PW145477)

Organism: Homo sapiens
Category: Drug Action

Compounds and other labels in the diagram:
Valganciclovir